POGLUT2 (Homo sapiens): relations recorded in Comparative Toxicogenomics Database
Pathway Commons computed the links between genes from records about chemicals. Many just mean that two genes share a chemical or a treatment in the cited papers.

POGLUT2 has its expression controlled by INS [PMID 28628672].
POGLUT2 is affected by 2,3,7,8-tetrachlorodibenzodioxine [PMID 20106945, 21632981]; 3-isobutyl-1-methyl-7H-xanthine [PMID 28628672]; CGP 52608 [PMID 28238834]; Copper [PMID 20971185]; FREE Fe [PMID 20368581]; Iron [PMID 20368581]; N(alpha)-methyl-L-tryptophan [PMID 31054353]; acrylamide [PMID 32763439]; aflatoxin B1 [PMID 27153756]; bisphenol A [PMID 28628672, 29275510]; bisphenol F [PMID 28628672]; copper(II) sulfate [PMID 19549813]; cyclosporin A [PMID 25562108]; dexamethasone [PMID 28628672]; diazinon [PMID 22964155]; dicrotophos [PMID 28302478]; doxorubicin [PMID 29803840]; hydroquinone O-beta-D-glucopyranoside [PMID 17103032]; indometacin [PMID 28628672]; ivermectin [PMID 32959892]; kojic acid [PMID 16595896]; nickel sulfate [PMID 22714537]; paracetamol [PMID 22230336]; quercetin [PMID 21632981]; sodium arsenite [PMID 22714537].
POGLUT2 is affected by tert-butyl hydroperoxide [PMID 15336504]; urethane [PMID 28818685]; valproic acid [PMID 15901671, 17292431, 23179753, 25979313, 28001369, 29154799]; zoledronic acid [PMID 24714768].
POGLUT2 is in a complex with RORA.